Organism: Homo sapiens
Source: PhosphoSitePlus regulatory sites

Modified sites with a known effect (1):
- S184 phosphorylation: KELARQIsFKAEVNS | function: protein degradation; enzymatic activity, induced | protein binding: cIAP1 (induced) | note: ER stress cell recovery | PMID 16720581; 28321712

Protein: UBE2J1 (ubiquitin conjugating enzyme E2 J1)
Protein type: EC 6.3.2.19; Membrane protein, integral; UBIQUITIN LIGASE; Ubiquitin conjugating system; Ubiquitin ligase
UniProt: Q9Y385
